MNXR101078: Core oligosaccharide lipid A:hexadecanoate transferase (n-C16:0) (extracellular membrane)

Reaction: hexadecanoate (MNXM108) + Core oligosaccharide lipid A (MNXM47647) = hepta-acylated core oligosaccharide lipid A (MNXM11799) + 3 H(+) (MNXM1) + H2O (WATER)
Mass and charge balanced.
Compounds:
- hexadecanoate (MNXM108; chebi:7896), C16H31O2, charge -1, SMILES CCCCCCCCCCCCCCCC(=O)[O-]
- Core oligosaccharide lipid A (MNXM47647; biggM:colipa), C176H307N2O100P4, charge -7, SMILES CCCCCCCCCCCCCC(=O)OC(CCCCCCCCCCC)CC(=O)OC1C(NC(=O)CC(CCCCCCCCCCC)OC(=O)CCCCCCCCCCC)C(OCC2OC(OP(=O)([O-])O)C(NC(=O)CC(O)CCCCCCCCCCC)C(OC(=O)CC(O)CCCCCCCCCCC)C2O)OC(COC2(C(=O)[O-])CC(OC3(C(=O)[O-])CC(OC4(C(=O)[O-])CC(O)C(O)C(C(O)CO)O4)C(OC4OC(C)C(O)C(O)C4O)C(C(O)CO)O3)C(OC3OC(C(O)CO)C(OP(=O)([O-])O)C(OC4OC(C(O)COC5OC(C(O)CO)C(O)C(O)C5O)C(OP(=O)([O-])O)C(OC5OC(COC6OC(CO)C(O)C(O)C6O)C(O)C(OC6OC(CO)C(O)C(O)C6OC6OC(COC7OC(C(O)CO)C(O)C(O)C7O)C(O)C(O)C6O)C5O)C4O)C3O)C(C(O)CO)O2)C1OP(=O)([O-])O
- hepta-acylated core oligosaccharide lipid A (MNXM11799; metacycM:CPD0-2264), C192H333N2O101P4, charge -11, SMILES CCCCCCCCCCCCCCCC(=O)O[C@H](CCCCCCCCCCC)CC(=O)N[C@H]1[C@@H](OP(=O)([O-])[O-])O[C@H](CO[C@@H]2O[C@H](CO[C@]3(C(=O)[O-])C[C@@H](O[C@]4(C(=O)[O-])C[C@@H](O[C@]5(C(=O)[O-])C[C@@H](O)[C@@H](O[C@@H]6O[C@@H](C)[C@H](O)[C@@H](O)[C@H]6O)[C@@H]([C@H](O)CO)O5)[C@@H](O)[C@@H]([C@H](O)CO)O4)[C@@H](O[C@H]4O[C@H]([C@H](O)CO)[C@@H](OP(=O)([O-])[O-])[C@H](O[C@@H]5O[C@H]([C@H](O)CO[C@H]6O[C@H]([C@@H](O)CO)[C@@H](O)[C@H](O)[C@@H]6O)[C@@H](OP(=O)([O-])[O-])[C@H](O[C@@H]6O[C@H](CO[C@@H]7O[C@H](CO)[C@H](O)[C@H](O)[C@H]7O)[C@@H](O)[C@H](O[C@@H]7O[C@H](CO)[C@@H](O)[C@H](O)[C@H]7O[C@@H]7O[C@H](CO[C@H]8OC([C@@H](O)CO)[C@@H](O)[C@H](O)[C@@H]8O)[C@@H](O)[C@H](O)[C@H]7O)[C@H]6O)[C@@H]5O)[C@@H]4O)[C@@H]([C@H](O)CO)O3)[C@@H](OP(=O)([O-])[O-])[C@H](OC(=O)C[C@@H](CCCCCCCCCCC)OC(=O)CCCCCCCCCCCCC)[C@H]2NC(=O)C[C@@H](CCCCCCCCCCC)OC(=O)CCCCCCCCCCC)[C@@H](O)[C@@H]1OC(=O)C[C@H](O)CCCCCCCCCCC
- H(+) (MNXM1; mnx:PROTON), H, charge 1, SMILES [H+]
- H2O (WATER; mnx:WATER), H2O, charge 0, SMILES [H]O[H]

The same reaction in each source database:
- BiGG LIPAHT2ex (Core oligosaccharide lipid A:hexadecanoate transferase (n-C16:0) (extracellular membrane)): H2O H2O + Hepta-acylated core oligosaccharide lipid A (E. coli) = Core oligosaccharide lipid A + H+ + Hexadecanoate (n-C16:0)
- ModelSEED rxn08789 (core oligosaccharide lipid A:hexadecanoate transferase (n-C16:0) (extracellular membrane); LIPAHT2ex; core oligosaccharide lipid A:hexadecanoate transferase (n-C16:0)): H+ + Palmitate + core oligosaccharide lipid A = H2O + hepta-acylated core oligosaccharide lipid A
